Characterization of a Radical SAM Oxygenase for the Ether Crosslinking in Darobactin Biosynthesis
Characterization of a Radical SAM Oxygenase for the Ether Crosslinking in Darobactin Biosynthesis. Hai Nguyen, et al. J Am Chem Soc. ;144(41):18876-18886. PMC9588720, F1

Darobactin A biosynthesis. (a) BGC of darobactin A. (b) Proposed biosynthetic pathway of darobactin A.
